Category: Pulmonary Veno-Occlusive Disease (disorder)
Organism: Homo sapiens
Source: DisGeNet, disease

Members (2):
- BMPR2, EIF2AK4